nonylphenol
Clarias gariepinus, Comparative Toxicogenomics Database, MeSH C025256

Effects on cell and tissue processes:
- nonylphenol results in decreased cortisol metabolic process, in Serum (PMID 21404308)
- [nonylphenol results in decreased cortisol metabolic process] which results in increased abundance of Hydrocortisone, in Serum (PMID 21404308)
- nonylphenol results in decreased glucose homeostasis, in Serum (PMID 21404308)
- [nonylphenol results in decreased glucose homeostasis] which results in increased abundance of Blood Glucose, in Serum (PMID 21404308)
